ANAC026 regulon
Arabidopsis thaliana, AGRIS AtRegNet

Regulator gene: AT1G62700, NAC (No apical meristem) domain transcriptional regulator superfamily protein

Activated targets (1):
- VND7 (AT1G71930), vascular related NAC-domain protein 7: direct, PMID 25265867
